# NtrC regulon

Organism: Geobacter sp. FRC-32
Source: RegPrecise 3
Regulator type: Transcription factor
Regulation mode: activator (repressor)
Size: 10 genes in 5 operons
Method: comparative genomics reconstruction; positions are relative to the first gene's start codon

Regulated operons:
- gdhA. Sites: TGAATAATTAATGTGCA at -191 (score 4.5); TGCTTCTTGTTTGAGCA at -172 (score 4.1); TGCCTGTTTATGGTGCA at -98 (score 4.8). Genes: gdhA (Geob_2399): NADP-specific glutamate dehydrogenase (EC 1.4.1.4).
- Gmet_0693-glnK1-amtB. Site: TGCACAAAAAATAATCA at -323 (score 4.4). Genes: Gmet_0693 (Geob_1817): Conserved hypothetical protein; glnK1 (Geob_1818): Nitrogen regulatory protein P-II; amtB (Geob_1819): Ammonium transporter.
- nifEN. Site: TGCCCAAATTATAGGCA at -219 (score 5.3). Genes: nifEN (Geob_2581): Nitrogenase FeMo-cofactor scaffold and assembly protein.
- glnB-glnA. Sites: TGGTTATATATTGGGCA at -255 (score 4.5); TGCCTAATTTATGGGCT at -224 (score 4.7). Genes: glnB (Geob_2994): Nitrogen regulatory protein P-II; glnA (Geob_2993): Glutamine synthetase type I (EC 6.3.1.2).
- nifR-ntrB-ntrC. Site: TGCCCAAAATTTAGGCA at -42 (score 5.4). Genes: nifR (Geob_1718): Predicted oxidoreductase, FAD binding; ntrB (Geob_1719): Nitrogen regulation protein NR(II) (EC 2.7.3.-); ntrC (Geob_1720): Nitrogen regulation protein NR(I), Fis family.

Biological process: Nitrogen assimilation
Effector: Phosphorylated NtrB, signal histidine kinase
Regulator family: Fis
Regulator locus tag: Geob_1720
Regulog: NtrC - Desulfuromonadales
